Organism: Gallus gallus
Source: iPTMnet
Note: the organism is that of the substrates

Substrates (phosphorylation sites) (1):
- CEBPB (CCAAT/enhancer binding protein beta): T220 (UniProt); PMID 18647749

Enzyme: CDK2
